Category: Cytotoxic T-lymphocytes (CTL)
Organism: Homo sapiens
Source: UniProt tissue, tissue

Members (3):
RAB27A, SYTL1, UNC13D